Organism: Salmonella typhimurium (strain LT2 / SGSC1412 / ATCC 700720)

Member: Lipoprotein signal peptidase, gene lspA (STM0047), UniProt Q8ZRY9, EC 3.4.23.36
  Release of signal peptides from bacterial membrane prolipoproteins. Hydrolyzes -Xaa-Yaa-Zaa-|-(S,diacylglyceryl)Cys-, in which Xaa is hydrophobic (preferably Leu), and Yaa (Ala or Ser) and Zaa (Gly or Ala) have small, neutral side chains.
  Location: Cell inner membrane; Multi-pass membrane protein
  Function: This protein specifically catalyzes the removal of signal peptides from prolipoproteins.
  Evidence for the pathway: by sequence model

Pathway: lipoprotein biosynthesis (signal peptide cleavage) (protein modification) in Salmonella typhimurium (strain LT2 / SGSC1412 / ATCC 700720).
